Reaction: Dihydrosirohydrochlorin + NADP(+) = 2 H(+) + NADPH + sirohydrochlorin
Mass and charge balanced.
Compounds:
- Dihydrosirohydrochlorin (MNXM1372005; biggM:dscl), C42H41N4O16, charge -7, SMILES CC1(CC(=O)[O-])C2=CC3=C(CC(=O)[O-])C(CCC(=O)[O-])=C(CC4=C(CCC(=O)[O-])C(CC(=O)[O-])=C(C=C5[NH+]=C(C=C(N2)C1CCC(=O)[O-])C(C)(CC(=O)[O-])C5CCC(=O)[O-])N4)N3
- NADP(+) (MNXM5; chebi:58349), C21H25N7O17P3, charge -3, SMILES NC(=O)C1=CC=C[N+]([C@@H]2O[C@H](COP(=O)([O-])OP(=O)([O-])OC[C@H]3O[C@@H](N4C=NC5=C4N=CN=C5N)[C@H](OP(=O)([O-])[O-])[C@@H]3O)[C@@H](O)[C@H]2O)=C1
- H(+) (MNXM1; mnx:PROTON), H, charge 1, SMILES [H+]
- NADPH (MNXM738702; chebi:57783), C21H26N7O17P3, charge -4, SMILES NC(=O)C1=CN([C@@H]2O[C@H](COP(=O)([O-])OP(=O)([O-])OC[C@H]3O[C@@H](N4C=NC5=C4N=CN=C5N)[C@H](OP(=O)([O-])[O-])[C@@H]3O)[C@@H](O)[C@H]2O)C=CC1
- sirohydrochlorin (MNXM740871; chebi:58351), C42H38N4O16, charge -8, SMILES C[C@@]1(CC(=O)[O-])/C2=C/C3=C(CC(=O)[O-])C(CCC(=O)[O-])=C(/C=C4\N=C(/C=C5\N/C(=C\C(=N2)[C@H]1CCC(=O)[O-])[C@@](C)(CC(=O)[O-])[C@@H]5CCC(=O)[O-])C(CC(=O)[O-])=C4CCC(=O)[O-])N3

The same reaction in each source database:
- BiGG: Nicotinamide adenine dinucleotide phosphate - reduced + Sirohydrochlorin = Dihydrosirohydrochlorin + H+ + Nicotinamide adenine dinucleotide phosphate
- BiGG: H+ + Nicotinamide adenine dinucleotide phosphate - reduced + Sirohydrochlorin = Dihydrosirohydrochlorin + Nicotinamide adenine dinucleotide phosphate

Names: Precorrin 2 dehydrogenase; Sirohydrochlorin dehydrogenase

Source identifiers: BiGG PC2D, BiGG PC2DHG, BiGG SHCHD
MetaNetX MNXR145913
